EC 3.1.3.1: alkaline phosphatase (BRENDA) (part 5 of 13)

Turner, R.M.; McDonnell, S.M. Alkaline phosphatase in stallion semen: characterization and clinical applications (2003), Theriogenology, 60, 1-10.
Organisms: Equus caballus
Protein: stallion
Reaction and mechanism: a phosphate monoester + H2O = an alcohol + phosphate (Wide specificity. Also catalyses transphosphorylations. Some enzymes hydrolyse diphosphate)
Specific activity: activity in pre-, and ejaculate samples and in tissue samples
Localisation: extracellular (semen plasma)
Source tissue: ampulla; bulbourethral gland; epididymis (epididymal tail tissue); no or poor activity in spermatozoa and pre-ejaculatory fluid, respectively; prostate; seminal plasma (originated from the epididymis and testicle); seminal vesicle fluid; testis; urethra; vas deferens
Application: diagnostics (enzyme can be used as a marker to differentiate testicular origin azoospermia or oligospermia from ejaculatory failure, as well as ejaculatory failure and excurrent duct blockages in an inexpensive way)
Names used: alkaline phosphatase; AP; semen plasma alkaline phosphatase; SPAP

Kutzler, M.A.; Solter, P.F.; Hoffman, W.E.; Volkmann, D.H. Characterization and localization of alkaline phosphatase in canine seminal plasma and gonadal tissues (2003), Theriogenology, 60, 299-306.
Organisms: Canis lupus familiaris
Protein: beagle and mixed breed, 2 genes encoding 2 isozyme types: a tissue non-specific isozyme and an intestinal isozyme
Reaction and mechanism: a phosphate monoester + H2O = an alcohol + phosphate (Wide specificity. Also catalyses transphosphorylations. Some enzymes hydrolyse diphosphate)
Substrates and products: 5-bromo-4-chloro-3-indolyl phosphate + nitroblue tetrazolium -> ? (i.e. BCIP/NBT system)
Inhibitors (-): levamisole (complete inhibition of the seminal plasma enzyme at 4.2 mM)
Specific activity: activity in different tissue and fluid samples
Source tissue: blood (contains liver and bone isozymes); bone (bone isozyme is of the non-specific type); epididymis (fluid, high activity, secretion of the enzyme, localized to caput, corpora, and cauda); epithelium (epididymal and seminiferous tubular epithelium, seminal plasma isozyme is of the non-specific type, secretion of the enzyme, no activity in the basal membrane of the epididymal epithelial cells); intestine (intestinal isozyme type); liver (liver isozyme is of the non-specific type); tissue distribution, 2 isozyme types: a tissue non-specific isozyme and an intestinal isozyme type, different forms of these isozymes are bone, liver, seminal plasma and kidney enzymes of the non-specific type, and intestine and corticosteroid-inducible enzymes of the intestinal type; osteosarcoma cell (bone isozyme is of the non-specific type); prostate (low activity); seminal plasma (seminal plasma specific isozyme of the non-specific type); serum; sperm; testis (low activity, localized on the surface of the seminiferous epithelial cells and tubules)
Post-translational modification: glycoprotein (sialic acid containing carbohydrates, different pattern for the different isozymes)
Application: diagnostics (the enzyme is a useful marker of the sperm-rich fraction of the ejaculate)
Names used: alkaline phosphatase; AP; SAP; seminal plasma alkaline phosphatase; seminal plasma AP

O'Riordan, S.; Baker, A.J.; Sherwood, R.A. Isoenzyme characterization in isolated elevation of alkaline phosphatase after liver transplantation in children (2002), Transplantation, 74, 1030-1034.
Organisms: Homo sapiens
Protein: several isozymes
Reaction and mechanism: a phosphate monoester + H2O = an alcohol + phosphate (Wide specificity. Also catalyses transphosphorylations. Some enzymes hydrolyse diphosphate)
Substrates and products: indoxyl phosphate + nitroblue tetrazolium chloride -> nitrioblue diformazan + phosphate
Localisation: extracellular (serum)
Source tissue: bone; liver (enzyme activity in children after liver transplantation, overview); serum (transient elevation of enzyme activity after liver transplantation in children showing specific isoenzyme pattern of benign transient hyperphosphatasemia)
Names used: alkaline phosphatase; ALP

Galabova, D.; Tuleva, B.; Vasileva-Tonkova, E.; Christova, N. Purification and properties of alkaline phosphatase with protein phosphatase activity from Saccharomyces cerevisiae (2000), Z. Naturforsch. C, 55, 588-593.
Organisms: Saccharomyces cerevisiae, Saccharomyces cerevisiae 257
Reaction and mechanism: a phosphate monoester + H2O = an alcohol + phosphate (Wide specificity. Also catalyses transphosphorylations. Some enzymes hydrolyse diphosphate) [Saccharomyces cerevisiae]
Substrates and products: 3'-AMP + H2O -> adenosine + phosphate [Saccharomyces cerevisiae, Saccharomyces cerevisiae 257]; 4-nitrophenyl phosphate + H2O -> 4-nitrophenol + phosphate (best substrate) [Saccharomyces cerevisiae]; 5'-AMP + H2O -> adenosine + phosphate [Saccharomyces cerevisiae, Saccharomyces cerevisiae 257]; ADP + H2O -> AMP + phosphate [Saccharomyces cerevisiae]; alpha-glycerophosphate + H2O -> glycerol + phosphate (low activity with alpha-isomer) [Saccharomyces cerevisiae]; alpha-naphthyl phosphate + H2O -> alpha-naphthol + phosphate [Saccharomyces cerevisiae]; ATP + H2O -> ADP + phosphate [Saccharomyces cerevisiae]; beta-glycerophosphate + H2O -> glycerol + phosphate [Saccharomyces cerevisiae, Saccharomyces cerevisiae 257]; casein + H2O -> ? (enzyme shows protein phosphatase activity) [Saccharomyces cerevisiae, Saccharomyces cerevisiae 257]; D-glucose 1-phosphate + H2O -> D-glucose + phosphate [Saccharomyces cerevisiae]; D-glucose 6-phosphate + H2O -> D-glucose + phosphate [Saccharomyces cerevisiae]; histone II-A + H2O -> ? (enzyme shows protein phosphatase activity) [Saccharomyces cerevisiae]; non-specific enzyme, wide substrate specificity, no phosphate transfer with alcohols, except for Tris [Saccharomyces cerevisiae, Saccharomyces cerevisiae 257]; O-phospho-DL-serine + H2O -> DL-serine + phosphate [Saccharomyces cerevisiae]; O-phospho-DL-tyrosine + H2O -> DL-tyrosine + phosphate [Saccharomyces cerevisiae]
Metals and ions: Mg2+ (2fold activation at 10 mM, dependent on, if 4-nitrophenyl phosphate is used as a substrate, protein phosphatase activity is not Mg2+-dependent) [Saccharomyces cerevisiae]; not affected by F- at 10 mM, protein phosphatase activity is not Mg2+-dependent [Saccharomyces cerevisiae]; Na+ (slight activation at 10 mM) [Saccharomyces cerevisiae]; Zn2+ (inhibition at 10 mM, activation at 1 mM) [Saccharomyces cerevisiae]
Activators (+): Triton X-100 (slight activation at 10 mM) [Saccharomyces cerevisiae]
Inhibitors (-): 2-mercaptoethanol [Saccharomyces cerevisiae]; Ca2+ [Saccharomyces cerevisiae]; EDTA [Saccharomyces cerevisiae]; L-cysteine [Saccharomyces cerevisiae]; Mn2+ [Saccharomyces cerevisiae]; o-phenanthroline [Saccharomyces cerevisiae]; phosphate (conpetitive) [Saccharomyces cerevisiae]; Tartrate (weak inhibition at 10 mM) [Saccharomyces cerevisiae]; Zn2+ (inhibition at 10 mM, activation at 1 mM) [Saccharomyces cerevisiae]
Ki: 0.23 mM for phosphate [Saccharomyces cerevisiae]
KM: 0.22 mM for 4-nitrophenyl phosphate [Saccharomyces cerevisiae]
Specific activity: 54.53 µmol/min/mg (purified enzyme) [Saccharomyces cerevisiae]
Subunits: dimer (2 * 60000, SDS-PAGE) [Saccharomyces cerevisiae]
Molecular weight: 60000 Da (2 * 60000, SDS-PAGE) [Saccharomyces cerevisiae]; 130000 Da (gel filtration) [Saccharomyces cerevisiae]
pH optimum: 8.6-8.8 (at 37°C) [Saccharomyces cerevisiae]
Thermal stability: 50 °C (stable at) [Saccharomyces cerevisiae]; 70 °C (1% remaining activity after 10 min) [Saccharomyces cerevisiae]
Purification: 345fold [Saccharomyces cerevisiae]
Names used: alkaline phosphatase [Saccharomyces cerevisiae]; ALPase [Saccharomyces cerevisiae]

Huang, C.T.; Xu, K.D.; McFeters, G.A.; Stewart, P.S. Spatial patterns of alkaline phosphatase expression within bacterial colonies and biofilms in response to phosphate starvation (1998), Appl. Environ. Microbiol., 64, 1526-1531.
Organisms: Klebsiella pneumoniae, Klebsiella pneumoniae KP1, Pseudomonas aeruginosa
Source tissue: expression of alkaline phosphatase in biofilms occurs in a thin, sharply delineated band at the biofilm-bulk fluid interface. Alkaline phosphatase expression patterns are primarily controlled by the local availability of either the carbon and energy source or the electron acceptor [Pseudomonas aeruginosa]; in biofilms and colonies alkaline phosphatase is initially expressed in the region of the biofilm immediately adjacent to the carbon and energy source (glucose). In time, the region of alkaline phosphatase expression expanded inward until it spanned most, but not all, of the biofolm or colony depth. Alkaline phosphatase expression patterns are primarily controlled by the local availability of either the carbon and energy source or the electron acceptor [Klebsiella pneumoniae]

Day, D.F.; Ingram, J.M. In vitro studies of an alkaline phosphatase-cell wall complex from Pseudomonas aeruginosa (1975), Can. J. Microbiol., 21, 9-16.
Organisms: Pseudomonas aeruginosa
Substrates and products: beta-glycerophosphate + H2O -> glycerol + phosphate; p-nitrophenyl phosphate + H2O -> p-nitrophenol + phosphate
Localisation: cell wall (associated with outer layer of cell wall); periplasm (primarily in periplasmic region)
Source tissue: culture filtrate
Thermal stability: addition of lipopolysaccharide, phosphatidylethanolamine or a combination of both increases the temperature of inactivation; 41 °C (pure enzyme plus substrate is affected); 47 °C (sucrose-released enzyme in presence of substrate is inactivated)

Day, D.F.; Ingram, J.M. Glutaraldehyde reactions with alkaline phosphatase of Pseudomonas aeruginosa (1981), Can. J. Microbiol., 27, 531-535.
Organisms: Pseudomonas aeruginosa
Inhibitors (-): Glutaraldehyde 1%, 65% inactivation

Tan, A.S.; Worobec, E.A. Isolation and characterization of two immunochemically distinct alkaline phosphatases from Pseudomonas aeruginosa (1993), FEMS Microbiol. Lett., 106, 281-286.
Organisms: Pseudomonas aeruginosa, Pseudomonas aeruginosa H103
Protein: H103 [Pseudomonas aeruginosa, Pseudomonas aeruginosa H103]
Natural substrates and products: a low level of high-molecular weight alkaline phosphatase is produced constitutively, low-molecular weight alkaline phosphatase is produced only after induction [Pseudomonas aeruginosa, Pseudomonas aeruginosa H103]
Substrates and products: high-molecular weight alkaline phosphatase is active as phosphomonoesterase, low-molecular weight alkaline phosphatase is active as phosphomonoesterase and phosphodiesterase [Pseudomonas aeruginosa, Pseudomonas aeruginosa H103]; p-nitrophenyl phosphate + H2O -> p-nitrophenol + phosphate [Pseudomonas aeruginosa, Pseudomonas aeruginosa H103]
Specific activity: 15 µmol/min/mg (high-molecular weight alkaline phosphatase) [Pseudomonas aeruginosa]; 46 µmol/min/mg (low-molecular weight alkaline phosphatase) [Pseudomonas aeruginosa]
Localisation: extracellular [Pseudomonas aeruginosa]; periplasm [Pseudomonas aeruginosa]
Subunits: x * 51000, high-molecular weight alkaline phosphatase [Pseudomonas aeruginosa]; monomer (1 * 39500, low-molecular weight alkaline phosphatase) [Pseudomonas aeruginosa]
Molecular weight: 39500 Da (1 * 39500, low-molecular weight alkaline phosphatase) [Pseudomonas aeruginosa]; 51000 Da (x * 51000, high-molecular weight alkaline phosphatase) [Pseudomonas aeruginosa]
pH optimum: 8.5 (low-molecular weight alkaline phosphatase, phosphodiesterase activity, CHES buffer) [Pseudomonas aeruginosa]; 10 (low-molecular weight alkaline phosphatase and high-molecular weight alkaline phosphatase, phosphomonoesterase activity) [Pseudomonas aeruginosa]; 10 (low-molecular weight alkaline phosphatase, phosphodiesterase activity, CAPS buffer) [Pseudomonas aeruginosa]
Names used: H-AP (high-molecular weight alkaline phosphatase) [Pseudomonas aeruginosa]; L-AP (low-molecular weight alkaline phosphatase) [Pseudomonas aeruginosa]

Cheng, K.J.; Ingram, J.M.; Costerton, J.W. Release of alkaline phosphatase from cells of Pseudomonas aeruginosa by manipulation of cation concentration and of pH (1970), J. Bacteriol., 104, 748-753.
Organisms: Pseudomonas aeruginosa
Protein: ATCC 9027
Localisation: extracellular
Source tissue: culture filtrate (growing cells in the presence of increasing concentrations of MgCl2 or at increased pH values results in an almost total secretion of the enzyme to the culture filtrate)

Cheng, K.J.; Ingram, J.M.; Costerton, J.W. Interactions of alkaline phosphatase and the cell wall of Pseudomonas aeruginosa (1971), J. Bacteriol., 107, 325-336.
Organisms: Pseudomonas aeruginosa
Localisation: periplasmic space (enzyme is closely associated with the inner region of the tripartite layer and is never observed to be associated with the cytoplasmic membrane); spheroplast

Bhatti, A.R.; DeVoe, I.W.; Ingram, J.M. Cell division in Pseudomonas aeruginosa: participation of alkaline phosphatase (1976), J. Bacteriol., 126, 400-409.
Organisms: Pseudomonas aeruginosa
Natural substrates and products: important enzyme in the final stages of cell division when Pseudomonas aeruginosa is cultured in inorganic phosphate-limiting media
Localisation: periplasm

Yazdanparast, R.; Khodagholi, F. Kinetic aspects of alkaline phosphatase refolding in the presence of alpha-cyclodextrin (2006), Arch. Biochem. Biophys., 446, 11-19.
Organisms: Bos taurus
Protein: calf
Source tissue: intestine
Renaturation: refolding behavior of guanidine hydrochloride-denatured alkaline phosphatase, despite the enhanced activity recovery yield (more than 50%), both the refolding and the reactivation rate constants decrease with increasing alpha-cyclodextrin concentrations. Detergents (used in the artificial chaperone method) increase the refolding rate significantly

Wang, J.; Stieglitz, K.A.; Kantrowitz, E.R. Metal specificity is correlated with two crucial active site residues in Escherichia coli alkaline phosphatase (2005), Biochemistry, 44, 8378-8386.
Organisms: Escherichia coli
Protein: phoA (P00634)
Variants: D153H/K328W (mutant enzyme containing Co2+ has higher catalytic efficiency than the wild-type enzyme containing cobalt)
Crystal structure: hanging drop vapour diffusion method, structures if the inactive wild-type enzyme with cobalt anf the structure of the active D153H/K328W enzyme with cobalt

Gong, N.; Chen, C.; Xie, L.; Chen, H.; Lin, X.; Zhang, R. Characterization of a thermostable alkaline phosphatase from a novel species Thermus yunnanensis sp. nov. and investigation of its cobalt activation at high temperature (2005), Biochim. Biophys. Acta, 1750, 103-111.
Organisms: Thermus yunnanensis
Protein: sp. nov.
Substrates and products: 4-nitrophenyl phosphate + H2O -> 4-nitrophenol + phosphate
Metals and ions: Co2+ (activity is dependent on metal ion, Co2+ is the most active stimulator and has unique effect at high temperature); Mg2+ (activity is dependent on metal ion, Co2+, Mg2+ and Zn2+ are the main activators); Zn2+ (activity is dependent on metal ion, Co2+, Mg2+ and Zn2+ are the main activators)
KM: 0.062 mM for 4-nitrophenyl phosphate (pH 9.5, 70°C, wild-type enzyme); 1.43 mM for 4-nitrophenyl phosphate (pH 9.5, 70°C, Co2+-combined enzyme)
kcat: 76 s-1 for 4-nitrophenyl phosphate (pH 9.5, 70°C, wild-type enzyme); 1130 s-1 for 4-nitrophenyl phosphate (pH 9.5, 70°C, Co2+-combined enzyme)
Specific activity: 3200 µmol/min/mg
Subunits: dimer (2 * 52000, SDS-PAGE)
Molecular weight: 52000 Da (2 * 52000, SDS-PAGE); 104000 Da
pH optimum: 9.5
pH range: 8.5-10.5 (pH 8.5: about 50% of maximal activity, about 55% of maximal activity)
Temperature optimum: 80 °C
Temperature range: 50-95 °C (50°C: about 40% of maximal activity, 95°C: about 50% of maximal activity)
Thermal stability: 65 °C (half-life: 803 min); 70 °C (half-life: 527 min); 80 °C (half-life: 199 min, Mg2+ can increase half-life of the enzyme twice); 90 °C (half-life: 18 min)

Srinivas, R.; Jayalakshmi, S.K.; Sreeramulu, K.; Sherman, N.E.; Rao, J. Purification and characterization of an esterase isozyme involved in hydrolysis of organophosphorus compounds from an insecticide resistant pest, Helicoverpa armigera (Lepidoptera: Noctueidae) (2006), Biochim. Biophys. Acta, 1760, 310-317.
Organisms: Helicoverpa armigera
Substrates and products: 4-nitrophenyl phosphate + H2O -> 4-nitrophenol + phosphate; ADP + H2O -> ?; ATP + H2O -> ?; beta-glycerophosphate + H2O -> ?; paraoxon + H2O -> diethylphosphate + 4-nitrophenol
Metals and ions: Zn2+ (1 mM, 13% activation)
Inhibitors (-): Ag2+ (1 mM, complete inactivation); Ca2+ (1 mM, 50% inhibition); Cd2+ (1 mM, complete inactivation); Co2+ (1 mM, 54% inhibition); Cu2+ (1 mM, 70% inhibition); EDTA (1 mM, complete inactivation); Hg2+ (1 mM, complete inactivation); L-Phe (1 mM, 13% inhibition); Mg2+ (1 mM, 19% inhibition); Mn2+ (1 mM, 43% inhibition); Mo2+ (1 mM, 50% inhibition); sodium deoxycholate (1 mM, 20% inhibition); VO3- (1 mM, 78% inhibition)
KM: 0.238 mM for 4-nitrophenyl phosphate (pH 7.4, 37°C); 0.348 mM for paraoxon (pH 7.4, 37°C); 1.9 mM for beta-Glycerophosphate (pH 7.4, 37°C); 2.26 mM for ADP (pH 7.4, 37°C); 2.38 mM for ATP (pH 7.4, 37°C)
Specific activity: 33 µmol/min/mg
Subunits: x * 66000, SDS-PAGE
Molecular weight: 66000 Da (x * 66000, SDS-PAGE)
Thermal stability: 50 °C (unstable above)
Storage: 4°C, stable for several weeks

Asgeirsson, B.; Guethjonsdottir, K. Reversible inactivation of alkaline phosphatase from Atlantic cod (Gadus morhua) in urea (2006), Biochim. Biophys. Acta, 1764, 190-198.
Organisms: Gadus morhua
Metals and ions: Magnesium enzyme contains magnesium; Zinc enzyme contains zinc
Inhibitors (-): Urea reversible inactivation. At low concentrations of urea, the first detected alteration in properties is an increase in the activity of the enzyme. This is followed by inactivation and the release of half of the zinc content when the amount of urea reaches levels of 2 M. Intrinsic tryptophan fluorescence and circular dichroism ellipticity change in the range 2.5 to 8 M urea, signalling dimer dissociation, followed by one major monomer unfolding transition at 6-8 M urea as indicated by ANS fluorescence and KI fluorescence quenching
Renaturation: incubation in 4 M urea followed by a 15fold dilution of the urea at pH 7.5 results in a 100% recovery of initial activity after 20 or 90 min

Vaisman, D.N.; McCarthy, A.D.; Cortizo, A.M. Bone-specific alkaline phosphatase activity is inhibited by bisphosphonates: role of divalent cations (2005), Biol. Trace Elem. Res., 104, 131-140.
Organisms: Rattus norvegicus
Substrates and products: p-nitrophenyl phosphate + H2O -> p-nitrophenol + phosphate
Metals and ions: Mg2+ (metalloprotein contains Zn2+ and Mg2+, both of which are necessary for catalytic function); Zn2+ (metalloprotein contains Zn2+ and Mg2+, both of which are necessary for catalytic function)
Inhibitors (-): alendronate (0.01-0.1 mM, coincubation with excess Zn2+ or Mg2+ completely abolish inhibition); pamidronate (0.01-0.1 mM, coincubation with excess Zn2+ or Mg2+ completely abolish inhibition); zoledronate (0.01-0.1 mM, coincubation with excess Zn2+ or Mg2+ completely abolish inhibition)
Source tissue: UMR-106 cell

Zhang, L.; Buchet, R.; Azzar, G. Phosphate binding in the active site of alkaline phosphatase and the interactions of 2-nitrosoacetophenone with alkaline phosphatase-induced small structural changes (2004), Biophys. J., 86, 3873-3881.
Organisms: Bos taurus
Substrates and products: motion required for the formation of the enzyme-phosphate complex is minimal on the part of alkaline phosphatase
Source tissue: intestine

Ishibashi, M.; Yamashita, S.; Tokunaga, M. Characterization of halophilic alkaline phosphatase from Halomonas sp. 593, a moderately halophilic bacterium (2005), Biosci. Biotechnol. Biochem., 69, 1213-1216.
Organisms: Halomonas sp.
Metals and ions: Mg2+ (2 mM, 2.1fold stimulation); Mn2+ (2 mM, 1.7fold stimulation); optimal activity in absence of NaCl
Inhibitors (-): EDTA (5 mM, 70% inhibition); NaCl (2.0 M, 71% loss of activity); Zn2+ (2 mM, 90% inhibition)
Subunits: dimer
Molecular weight: 105000 Da (gel filtration)
pH optimum: 10.5
Temperature optimum: 37-50 °C
pH stability: 6-11 (stable)
Thermal stability: 60 °C (5 min, about 80% loss of activity)
Stability: enzyme is partially resistant to SDS, without heat treatment 40% of the enzyme is SDS-resistant; requires at least 0.3 M NaCl for stability
Names used: HaALP

Suzuki, Y.; Mizutani, Y.; Tsuji, T.; Ohtani, N.; Takano, K.; Haruki, M.; Morikawa, M.; Kanaya, S. Gene cloning, overproduction, and characterization of thermolabile alkaline phosphatase from a psychrotrophic bacterium (2005), Biosci. Biotechnol. Biochem., 69, 364-373.
Organisms: Shewanella sp., Shewanella sp. SIB1
Protein: SIB1 [Shewanella sp., Shewanella sp. SIB1]
Substrates and products: p-nitrophenyl phosphate + H2O -> p-nitrophenol + phosphate [Shewanella sp., Shewanella sp. SIB1]
Metals and ions: KCl (enzyme exhibits highest activity in presence of 100 mM KCl) [Shewanella sp.]; Mg2+ (activity is greatly enhanced by simultaneous addition of Mg2+ and Zn2+. Maximal specific activity in presence of 20 mM MgCl2 and 5 mM ZnCl2) [Shewanella sp.]; Zn2+ (activity is greatly enhanced by simultaneous addition of Mg2+ and Zn2+. Maximal specific activity in presence of 20 mM MgCl2 and 5 mM ZnCl2) [Shewanella sp.]
Activators (+): enzyme exhibits highest activity at 50 mM Gly-NaOH [Shewanella sp.]
Inhibitors (-): NaCl (200 mM, 30% inhibition) [Shewanella sp.]
Specific activity: 950 µmol/min/mg [Shewanella sp.]
pH optimum: 10.5 [Shewanella sp.]
pH range: 9.7-11.5 (pH 9.7: about 60% of maximal activity, pH 11.5: about 40% of maximal activity) [Shewanella sp.]
Temperature optimum: 50 °C [Shewanella sp.]
Temperature range: 20-60 °C (20°C: about 50% of maximal activity, 60°C: about 60% of maximal activity) [Shewanella sp.]
Thermal stability: 60 °C (half-life: 22 min) [Shewanella sp.]; 70 °C (half-life: 3.9 min) [Shewanella sp.]
Cloning: expression in Escherichia coli [Shewanella sp.]
Purification: recombinant [Shewanella sp.]

Terefe, N.S.; Arimi, J.M.; Van Loey, A.; Hendrickx, M. Kinetics of the alkaline phosphatase catalyzed hydrolysis of disodium p-nitrophenyl phosphate: effects of carbohydrate additives, low temperature, and freezing (2004), Biotechnol. Prog., 20, 1467-1478.
Organisms: Bos taurus
Substrates and products: 4-nitrophenyl phosphate + H2O -> 4-nitrophenol + phosphate (reaction is at least partially diffusion-controlled)
KM: 2.48 mM for 4-nitrophenyl phosphate (40% sucrose, -4.5°C, frozen); 2.97 mM for 4-nitrophenyl phosphate (40% sucrose, -4.5°C, unfrozen); 6.4 mM for 4-nitrophenyl phosphate (40% sucrose, 25°C)
Source tissue: intestinal mucosa
Stability: carbohydrate additives such as sucrose may result in a remarkable higher reduction in the kinetics of deteriorative reactions and result in a better stability

Siddiqui, K.S.; Poljak, A.; Cavicchioli, R. Improved activity and stability of alkaline phosphatases from psychrophilic and mesophilic organisms by chemically modifying aliphatic or amino groups using tetracarboxy-benzophenone derivatives (2004), Cell. Mol. Biol., 50, 657-667.
Organisms: Bos taurus, Pandalus borealis
Substrates and products: 4-nitrophenyl phosphate + H2O -> 4-nitrophenol + phosphate [Bos taurus, Pandalus borealis]
KM: 0.06 mM for 4-nitrophenyl phosphate (10°C, enzyme with aliphatic-group modification by 3,3',4,4'-tetracarboxylic acid in a photo-assisted reaction) [Pandalus borealis]; 0.11 mM for 4-nitrophenyl phosphate (37°C, native enzyme) [Bos taurus]; 0.12 mM for 4-nitrophenyl phosphate (37°C, enzyme with aliphatic-group modification by 3,3',4,4'-tetracarboxylic acid in a photo-assisted reaction) [Pandalus borealis]; 0.13 mM for 4-nitrophenyl phosphate (37°C, native enzyme) [Pandalus borealis]; 0.17 mM for 4-nitrophenyl phosphate (57°C, native enzyme) [Bos taurus]; 0.18 mM for 4-nitrophenyl phosphate (57°C, enzyme with amino-group modification in the dark, pH 8, with 6.25 mM 3,3',4,4'-benzophenone tetracarboxylic dianhydride) [Bos taurus]; 0.2 mM for 4-nitrophenyl phosphate (37°C, enzyme with amino-group modification in the dark, pH 7, with 12.5 mM 3,3',4,4'-benzophenone tetracarboxylic dianhydride) [Bos taurus]; 0.23 mM for 4-nitrophenyl phosphate (37°C, native enzyme, enzyme with amino-group modification in the dark, pH 8, with 6.25 mM 3,3',4,4'-benzophenone tetracarboxylic dianhydride) [Bos taurus]; 0.26 mM for 4-nitrophenyl phosphate (10°C, native enzyme) [Pandalus borealis]; 0.85 mM for 4-nitrophenyl phosphate (37°C, native enzyme, enzyme with amino-group modification in the dark, pH 8, with 6.25 mM 3,3',4,4'-benzophenone tetracarboxylic dianhydride) [Pandalus borealis]
kcat: 0.037-0.23 s-1 for 4-nitrophenyl phosphate (37°C, enzyme with amino-group modification in the dark, pH 7, with 12.5 mM 3,3',4,4'-benzophenone tetracarboxylic dianhydride) [Bos taurus]; 0.55 s-1 for 4-nitrophenyl phosphate (10°C, enzyme with aliphatic-group modification by 3,3',4,4'-tetracarboxylic acid in a photo-assisted reaction) [Pandalus borealis]; 14.67 s-1 for 4-nitrophenyl phosphate (10°C, enzyme with aliphatic-group modification by 3,3',4,4'-tetracarboxylic acid in a photo-assisted reaction) [Pandalus borealis]; 20-50 s-1 for 4-nitrophenyl phosphate (57°C, enzyme with amino-group modification in the dark, pH 8, with 6.25 mM 3,3',4,4'-benzophenone tetracarboxylic dianhydride) [Bos taurus]; 65 s-1 for 4-nitrophenyl phosphate (37°C, native enzyme) [Bos taurus]; 77.4 s-1 for 4-nitrophenyl phosphate (37°C, native enzyme, enzyme with amino-group modification in the dark, pH 8, with 6.25 mM 3,3',4,4'-benzophenone tetracarboxylic dianhydride) [Bos taurus]; 78.83 s-1 for 4-nitrophenyl phosphate (37°C, enzyme with amino-group modification in the dark, pH 7, with 12.5 mM 3,3',4,4'-benzophenone tetracarboxylic dianhydride) [Bos taurus]; 87.83 s-1 for 4-nitrophenyl phosphate (57°C, enzyme with amino-group modification in the dark, pH 8, with 6.25 mM 3,3',4,4'-benzophenone tetracarboxylic dianhydride) [Bos taurus]; 115.9 s-1 for 4-nitrophenyl phosphate (37°C, native enzyme) [Bos taurus]; 153.9 s-1 for 4-nitrophenyl phosphate (37°C, enzyme with aliphatic-group modification by 3,3',4,4'-tetracarboxylic acid in a photo-assisted reaction) [Pandalus borealis]; 155.7 s-1 for 4-nitrophenyl phosphate (10°C, native enzyme) [Pandalus borealis]; 183.3 s-1 for 4-nitrophenyl phosphate (57°C, native enzyme) [Bos taurus]; 812.3 s-1 for 4-nitrophenyl phosphate (37°C, native enzyme) [Pandalus borealis]; 1443 s-1 for 4-nitrophenyl phosphate (37°C, enzyme with amino-group modification in the dark, pH 7, with 12.5 mM 3,3',4,4'-benzophenone tetracarboxylic dianhydride) [Pandalus borealis]; 16230 s-1 for 4-nitrophenyl phosphate (37°C, native enzyme, enzyme with amino-group modification in the dark, pH 8, with 6.25 mM 3,3',4,4'-benzophenone tetracarboxylic dianhydride) [Pandalus borealis]
Temperature optimum: 40 °C (native enzyme and enzymes with chemically modified aliphatic or amino groups using tetracarboxy-benzophenone derivatives) [Pandalus borealis]; 56 °C (native enzyme and enzyme with amino-group modification in the dark, pH 7, with 12.5 mM 3,3',4,4'-benzophenone tetracarboxylic dianhydride) [Bos taurus]; 58 °C (enzyme with amino-group modification in the dark, pH 8, with 6.25 mM 3,3',4,4'-benzophenone tetracarboxylic dianhydride) [Bos taurus]
Thermal stability: 45 °C (t1/2: 23 min, native enzyme) [Pandalus borealis]; 50 °C (t1/2: 182 min, enzyme with aliphatic-group modification by 3,3',4,4'-tetracarboxylic acid in a photo-assisted reaction (30 min, 15 mM)) [Pandalus borealis]; 50 °C (t1/2: 38 min, native enzyme) [Bos taurus]; 50 °C (t1/2: 58 min, enzyme with amino-group modification in the dark, pH 8, with 6.25 mM 3,3',4,4'-benzophenone tetracarboxylic dianhydride) [Pandalus borealis]; 50 °C (t1/2: 77 min, enzyme with amino-group modification in the dark, pH 7, with 12.5 mM 3,3',4,4'-benzophenone tetracarboxylic dianhydride) [Pandalus borealis]; 53 °C (t1/2: 15 min, native enzyme) [Bos taurus]; 53 °C (t1/2: 20 min, enzyme with amino-group modification in the dark, pH 8, with 6.25 mM 3,3',4,4'-benzophenone tetracarboxylic dianhydride) [Pandalus borealis]; 53 °C (t1/2: 26 min, enzyme with amino-group modification in the dark, pH 7, with 12.5 mM 3,3',4,4'-benzophenone tetracarboxylic dianhydride) [Pandalus borealis]; 55 °C (t1/2: 2.75 min, native enzyme) [Pandalus borealis]; 55 °C (t1/2: 41 min, enzyme with aliphatic-group modification by 3,3',4,4'-tetracarboxylic acid in a photo-assisted reaction (30 min, 15 mM)) [Pandalus borealis]; 56 °C (t1/2: 10 min, native enzyme) [Bos taurus]; 56 °C (t1/2: 12 min, enzyme with amino-group modification in the dark, pH 8, with 6.25 mM 3,3',4,4'-benzophenone tetracarboxylic dianhydride) [Pandalus borealis]; 56 °C (t1/2: 14 min, enzyme with amino-group modification in the dark, pH 7, with 12.5 mM 3,3',4,4'-benzophenone tetracarboxylic dianhydride) [Pandalus borealis]; 58 °C (t1/2: 1 min, native enzyme) [Pandalus borealis]; 58 °C (t1/2: 80 min, enzyme with amino-group modification in the dark, pH 8, with 6.25 mM 3,3',4,4'-benzophenone tetracarboxylic dianhydride) [Bos taurus]; 58 °C (t1/2: 84 min, enzyme with amino-group modification in the dark, pH 7, with 12.5 mM 3,3',4,4'-benzophenone tetracarboxylic dianhydride) [Bos taurus]; 59 °C (t1/2: 6 min, enzyme with amino-group modification in the dark, pH 8, with 6.25 mM 3,3',4,4'-benzophenone tetracarboxylic dianhydride) [Pandalus borealis]; 59 °C (t1/2: 6 min, native enzyme) [Bos taurus]; 59 °C (t1/2: 7 min, enzyme with amino-group modification in the dark, pH 7, with 12.5 mM 3,3',4,4'-benzophenone tetracarboxylic dianhydride) [Pandalus borealis]; 60 °C (t1/2: 0.7 min, native enzyme) [Pandalus borealis]; 60 °C (t1/2: 10 min, enzyme with aliphatic-group modification by 3,3',4,4'-tetracarboxylic acid in a photo-assisted reaction (30 min, 15 mM)) [Pandalus borealis]; 62 °C (t1/2: 35 min, enzyme with amino-group modification in the dark, pH 7, with 12.5 mM 3,3',4,4'-benzophenone tetracarboxylic dianhydride) [Bos taurus]; 62 °C (t1/2: 37 min, enzyme with amino-group modification in the dark, pH 8, with 6.25 mM 3,3',4,4'-benzophenone tetracarboxylic dianhydride) [Bos taurus]; 65 °C (t1/2: 1 min, native enzyme) [Bos taurus]; 65 °C (t1/2: 2.6 min, enzyme with aliphatic-group modification by 3,3',4,4'-tetracarboxylic acid in a photo-assisted reaction (30 min, 15 mM)) [Pandalus borealis]; 65 °C (t1/2: 24 min, enzyme with amino-group modification in the dark, pH 7, with 12.5 mM 3,3',4,4'-benzophenone tetracarboxylic dianhydride) [Bos taurus]; 65 °C (t1/2: 25 min, enzyme with amino-group modification in the dark, pH 8, with 6.25 mM 3,3',4,4'-benzophenone tetracarboxylic dianhydride) [Bos taurus]; 69 °C (t1/2: 6 min, enzyme with amino-group modification in the dark, pH 7, with 12.5 mM 3,3',4,4'-benzophenone tetracarboxylic dianhydride) [Bos taurus]; 73 °C (t1/2: 4 min, enzyme with amino-group modification in the dark, pH 7, with 12.5 mM 3,3',4,4'-benzophenone tetracarboxylic dianhydride) [Bos taurus]
Stability: improved activity and stability of alkaline phosphatases from psychrophilic and mesophilic organisms by chemically modifying aliphatic or amino groups using tetracarboxy-benzophenone derivatives [Bos taurus, Pandalus borealis]
Application: biotechnology (the chemical modification by chemically modifying aliphatic or amino groups using tetracarboxy-benzophenone derivatives can be utilized to increase the thermostability of psychrophilic and mesophilic enzymes while retaining their high intrinsic activity or increasinf their activity) [Pandalus borealis]; biotechnology (the chemical modification by chemically modifying aliphatic or amino groups using tetracarboxy-benzophenone derivatives can be utilized to increase the thermostability of psychrophilic and mesophilic enzymes while retaining their high intrinsic activity or increasing their activity) [Bos taurus]
Names used: CAP [Bos taurus]; SAP [Pandalus borealis]